SynGO synapse annotation of GNAI2
Organism: Capra hircus
Type: Gene Ontology causal activity model
Rationale: Figure 3: Electron micrograph showed Gαi2 (GNAI2) localization in axon terminals of sensory neurons of in the goat olfactory bulb.. Experimental description: M&M: "Adult female (n=6) and male (n=1) shiba goats (Capra hircus)" "OB sections of the female goats were cut horizontally (10 um thick) and immunostained with mouse anti-Gαi2 (MAB3077)"

Annotated activities:
1. activity of GNAI2 [electron microscopy, immunodetection assay: PMID 22878538]
   occurs in: presynapse [PMID 22878538]

Gene products: GNAI2